UDP-glucuronosyltransferase 1-3 (UGT1A3, UniProt P35503)

Organism: Homo sapiens
EC: 2.4.1.17

Function
UDPGT is of major importance in the conjugation and subsequent elimination of potentially toxic xenobiotics and endogenous compounds.

Reactions catalysed
Morphine + Uridine diphosphate glucuronic acid => Morphine-6-glucuronide + Uridine 5'-diphosphate
Ibuprofen + Uridine diphosphate glucuronic acid => Ibuprofen glucuronide + Uridine 5'-diphosphate
Valproic acid + Uridine diphosphate glucuronic acid => Valproic acid glucuronide + Uridine 5'-diphosphate